Equation: (+)-cis-trans-nepetalactol + 3 reduced [NADPH--hemoprotein reductase] + 3 O2 = 7-deoxyloganetate + 3 oxidized [NADPH--hemoprotein reductase] + 4 H2O + 4 H(+)
Left side:
- (+)-cis-trans-nepetalactol [(+)-iridodial lactol]: CHEBI:26; formula C10H16O2, charge 0; SMILES CC1=CO[C@@H](O)[C@H]2[C@@H]1CC[C@@H]2C
- 3 x reduced [NADPH--hemoprotein reductase]: GENERIC:11964; reactive part FMNH2 (CHEBI:57618)
- 3 x O2 [dioxygen]: CHEBI:15379; formula O2, charge 0; SMILES O=O
Right side:
- 7-deoxyloganetate: CHEBI:76846; formula C10H13O4, charge -1; SMILES C[C@H]1CC[C@@H]2C(C(=O)[O-])=CO[C@@H](O)[C@@H]21
- 3 x oxidized [NADPH--hemoprotein reductase]: GENERIC:11965; reactive part FMN (CHEBI:58210)
- 4 x H2O [water]: CHEBI:15377; formula H2O, charge 0; SMILES O
- 4 x H(+) [hydron]: CHEBI:15378; formula H, charge 1; SMILES [H+]
Reaction SMILES (left to right): [H][C@]12[C@H](O)OC=C(C)[C@@]1([H])CC[C@@H]2C.CC1=C(C)C=C2C(=C1)NC1=C(NC(=O)NC1=O)N2C[C@H](O)[C@H](O)[C@H](O)COP(=O)([O-])[O-].CC1=C(C)C=C2C(=C1)NC1=C(NC(=O)NC1=O)N2C[C@H](O)[C@H](O)[C@H](O)COP(=O)([O-])[O-].CC1=C(C)C=C2C(=C1)NC1=C(NC(=O)NC1=O)N2C[C@H](O)[C@H](O)[C@H](O)COP(=O)([O-])[O-].O=O.O=O.O=O>>[H][C@]12[C@H](O)OC=C(C(=O)[O-])[C@@]1([H])CC[C@@H]2C.CC1=C(C)C=C2C(=C1)/N=C1/C(=O)[N-]C(=O)N=C1N2C[C@H](O)[C@H](O)[C@H](O)COP(=O)([O-])[O-].CC1=C(C)C=C2C(=C1)/N=C1/C(=O)[N-]C(=O)N=C1N2C[C@H](O)[C@H](O)[C@H](O)COP(=O)([O-])[O-].CC1=C(C)C=C2C(=C1)/N=C1/C(=O)[N-]C(=O)N=C1N2C[C@H](O)[C@H](O)[C@H](O)COP(=O)([O-])[O-].[H]O[H].[H]O[H].[H]O[H].[H]O[H].[H+].[H+].[H+].[H+]
Status: approved, chemically balanced.

Enzymes curated in Swiss-Prot (1 proteins, 1 organisms):
- Catharanthus roseus (Madagascar periwinkle) (Vinca rosea): IO (W8JIS5; physiological direction left-to-right; experimental; PMID:24710322)

Literature: PMID:24710322

Enzyme classification: EC 1.14.14.161, nepetalactol monooxygenase
Cross-references: MetaCyc RXN-19643
Comment: Multi-step reaction: RHEA:57548, RHEA:57552 and RHEA:57556
Rhea entry RHEA:57560.
